Gene list: BLASING_3H-MANNITOL_DN
Species: Arabidopsis thaliana
Database: PlantGSEA
Description: Repressed-3h-mannitol (Table S 6 PubmedID:16299223)
Collection: Literature

Genes (199):
AT3G43270, FLA13, AT4G16140, AT4G16563, KCS19, GAE1, FLA9, AT2G30930, TET10, AT1G29270, NRT1.8, AT1G29660, OCT3, SKU5, FLA8, GATL6, EXO, PMEPCRA, PHI-1, APT5, GSTF11, GATL3, AT1G33790, JAZ8, AT5G06570,
NPGR1, sks3, PYL5, ACHT5, Cand1, AT2G35470, AT4G19430, AT5G01050, PIP2E, PATL2, LYK3, EXLA1, TTL3, AT2G10940, XTH7, AT1G54020, MIOX4, ADF9, BEE3, AT1G50040, AT2G17880, PDLP3, AT4G28780, DREB26, AT4G18340,
AGP7, AT2G47440, AT2G30600, CSLA03, AT4G23820, XTH18, NEET, AFH1, XTH6, AT5G19890, XTH32, AT5G64100, XTH4, APT2, DIR5, XT1, AT3G28200, AT3G20340, PAR1, EXL5, AT1G77640, BXL2, ENODL17, AT4G31000, PLP9,
LGT9, AT3G50570, AT5G01740, ASN1, AT4G38690, AT5G03120, AT3G06770, IMS2, AT2G42040, AT3G07470, sks17, NKS1, TUA3, AT1G09460, GIK, AT2G34300, RALF23, HKL1, AT5G21105, sks5, CSI1, AT5G08350, AT3G14240, AT1G19380, THE1,
HKT1, HB33, THA1, AT4G33420, MLP423, AT5G22920, AT2G31010, FAH1, RALFL24, AT5G11420, ADS4, AT5G39580, XTH25, BMY3, AT1G30760, ACT11, ULT1, LTL1, AGP26, NDL3, LYM3, WRKY22, AT5G45670, AT5G01015, XTH24,
TCH4, AT5G58090, PYL6, GALS1, AT4G37240, AT3G19680, CYP94C1, FLA18, LAX1, TMM, XTR6, AGP18, GATA4, AT2G27080, AT2G02680, AT2G38240, AGP21, SRF6, AT5G50915, AT5G14230, BRS1, RABA1f, AT3G60490, MIOX2, DELTA-TIP,
MDHAR, AT1G10020, SMT3, FAMT, JAZ7, XTH16, AT1G04430, GASA6, AGP17, RALFL22, PGL5, AT1G19530, AT3G23750, PGIP2, LGT8, AT5G14920, GDPD2, SPL2, AT2G34930, ACL5, XTH15, AT3G61100, TBL45, ERD5, AT1G62480,
SHV3, AT2G23110, AT4G27720, AT3G05910, AT3G60320, EXLA2, AT5G14450, AT5G44020, CSLC04, LAC8, RBOHB, LRX3, AT1G62500, AT2G31730, SIP2, AT5G10580, C/VIF2, XTH9, AT3G50560, AT4G39675, FLA2, JAZ10, AT5G24570, SLP3
